MNXR179592: RXN66-22-(NADP)

Reaction: 4alpha-formyl-5alpha-cholest-8-en-3beta-ol + O2 + NADPH = NADP(+) + 4alpha-carboxy-5alpha-cholest-8-ene-3beta-ol + H2O
Mass and charge balanced.
EC numbers: 1.14.13.72 (Transferred entry: 1.14.18.9)

The same reaction in each source database:
- ModelSEED rxn31028 (RXN66-22-(NADP); reac_1227): NADPH + O2 + 4alpha-formyl-5alpha-cholesta-8-en-3beta-ol = H2O + NADP + 4alpha-carboxy-5alpha-cholesta-8-en-3beta-ol
- ModelSEED rxn37493 (RXN66-22.c.metaexp.NADP_NADPH; RXN66-22-(NADP)): NADPH + O2 + 4alpha-formyl-5alpha-cholesta-8-en-3beta-ol = H2O + NADP + 4alpha-carboxy-5alpha-cholesta-8-en-3beta-ol
- ModelSEED rxn37495 (RXN66-22.e.metaexp.NADP_NADPH; RXN66-22-(NADP)): NADPH + O2 + 4alpha-formyl-5alpha-cholesta-8-en-3beta-ol = H2O + NADP + 4alpha-carboxy-5alpha-cholesta-8-en-3beta-ol
- ModelSEED rxn37497 (RXN66-22.r.metaexp.NADP_NADPH; RXN66-22-(NADP)): NADPH + O2 + 4alpha-formyl-5alpha-cholesta-8-en-3beta-ol = H2O + NADP + 4alpha-carboxy-5alpha-cholesta-8-en-3beta-ol
